Caption: After phagocytosis by macrophages, Mtb permeabilizes the phagosomal membrane, enabling TNT to translocate to the cytosol. The enzymatic activity of TNT hydrolyzes cellular NAD+ to nicotinamide (NAM) and ADP-ribose (ADPr). Depletion of the cytosolic NAD+ pool induces three major molecular events. RIPK63 senses lower NAD+ levels and/or increased levels of its degradation products and phosphorylates MLKL (pathway 1), which then forms oligomeric pores in host cell membranes and induces necrotic death (). RIPK3 also migrates, together with Bcl-XL, to mitochondria (pathway 2), prevents caspase-8 activation, and induces formation of the mitochondrial permeability transition (MPT) pore, depolarizing mitochondria (). The third pathway is a consequence of the connection of the cytosolic and mitochondrial NAD+ pools, as shown previously (). Depleting cytosolic NAD+ also strongly reduces NAD+ levels in mitochondria, compromising the electron transport chain (ETC) and ATP synthesis. Dashed lines indicate unknown molecular mechanisms.
Paper: NAD+ Depletion Triggers Macrophage Necroptosis, a Cell Death Pathway Exploited by Mycobacterium tuberculosis. David Pajuelo, et al. Cell Rep. 2018 Jul 10;24(2):429-440. PMC6136256, F6
Pathway figure: Mechanism of TNT-Mediated Cell Death of Macrophages Infected with Mtb
